L-threonine biosynthesis in Lactobacillus gasseri (strain ATCC 33323 / DSM 20243 / BCRC 14619 / CIP 102991 / JCM 1131 / KCTC 3163 / NCIMB 11718 / NCTC 13722 / AM63)

Class: Amino-acid biosynthesis

Sub-pathway: L-threonine from L-aspartate
Step 4 of 5: Homoserine kinase, gene thrB (LGAS_1074), UniProt Q043C5, EC 2.7.1.39
  L-homoserine + ATP = O-phospho-L-homoserine + ADP + H(+) [RHEA:13985]
  Location: Cytoplasm
  Function: Catalyzes the ATP-dependent phosphorylation of L-homoserine to L-homoserine phosphate.
  Evidence for the pathway: by sequence model
